Relations of Homo sapiens PRM1 in Comparative Toxicogenomics Database, through Pathway Commons

PRM1 is affected by 2,3,7,8-tetrachlorodibenzodioxine [PMID 21296121]; bisphenol A [PMID 31601247]; valproic acid [PMID 29154799].